Signaling mechanisms in the SHR renal microcirculation
α  2-Adrenoceptors: Challenges and Opportunities—Enlightenment from the Kidney. William A. Pettinger, et al. Cardiovasc Ther. 2020;2020:2478781. PMC7211234, F2

Signaling mechanisms in the SHR renal microcirculation. Renal sympathetic nerves release norepinephrine which stimulates α2-adrenoceptors (α2-ARs) in renal vascular smooth muscle cells, thus leading to dissociation of Gi and release of αi and βγ subunits. Angiotensin II engages type 1 angiotensin II receptors (AT1-Rs) which results in the release of αq from Gq. βγ subunits arising from Gi-coupled α2-ARs bind receptor for activated C kinase 1 (RACK1) and localize this scaffolding protein to the cell membrane. At the cell membrane, RACK1 also binds phospholipase C (PLC) and protein kinase C (PKC), and PLC binds αq. Together, these interactions result in an efficient signaling complex in which activation of PLC by αq is enhanced by the simultaneous binding of βγ subunits to PLC. Thus, PLC serves as a coincident detector, whereas RACK1 functions here to bring together the stimulating components of this coincident signaling mechanism. This coincident signaling mechanism is further amplified by the fact that RACK1 localizes PLC with PKC, thus facilitating the activation of PKC, which mediates contraction of vascular smooth muscle cells. In addition to βγ-mediated signaling, release of αi by α2-ARs inhibits the adenylate cyclase/cAMP pathway, which further increases contraction of vascular smooth muscle cells. Because of the increased pool of Gi-coupled α2-ARs, both the αi-mediated and βγ-mediated mechanisms are more engaged in the SHR renal microvasculature, thus leading to renal vasoconstriction, sodium retention, and hypertension. The model was tested using pressor levels of angiotensin II with renovascular responses (or in some experiments contractile responses to isolated preglomerular vascular smooth muscle cells) as the outcome measure and, therefore, applies to sympathetic regulation of renal vascular smooth muscle cells; however, we hypothesize that similar coincident signaling involving α2-ARs may occur in renal epithelial cells and may contribute directly to sodium retention and hypertension independent of renovascular changes.

Automatic matches of the figure's words to Mus musculus gene names (unchecked): Rack1, pc, pk
